# DAND5 (DAN domain BMP antagonist family member 5)

Organism: Homo sapiens
Source: OmniPath curated transcription factor targets

Targets, with the resources that list them (6):
- TP53 (tumor protein p53): PAZAR; PMID 12145335
- CCL2 (C-C motif chemokine ligand 2): PAZAR; PMID 9558097
- CDKN1A (cyclin dependent kinase inhibitor 1A): PAZAR; PMID 17130157
- CYP17A1 (cytochrome P450 family 17 subfamily A member 1): PAZAR; PMID 11463853
- SCGB2A1 (secretoglobin family 2A member 1): PAZAR; PMID 16020486
- SLC25A5 (solute carrier family 25 member 5): PAZAR; PMID 12777383
